A drug

Properties:
- Formula: C6464H9974N1726O2014S46
- Exact mass: 145473.8259
- Mol weight: 145563.79
- Type: Peptide Monoclonal antibody
- Sequence: (Heavy chain) EVQLVQSGAE VKKSGESLKI SCKGSGYSFT SYWIGWVRQM PGKGLEWMGI FYPGDSSTRY SPSFQGQVTI SADKSVNTAY LQWSSLKASD TAMYYCARRR NWGNAFDIWG QGTMVTVSSA STKGPSVFPL APSSKSTSGG TAALGCLVKD YFPEPVTVSW NSGALTSGVH TFPAVLQSSG LYSLSSVVTV PSSSLGTQTY ICNVNHKPSN TKVDKRVEPK SCDKTHTCPP CPAPELLGGP SVFLFPPKPK DTLMISRTPE VTCVVVDVSH EDPEVKFNWY VDGVEVHNAK TKPREEQYNS TYRVVSVLTV LHQDWLNGKE YKCKVSNKAL PAPIEKTISK AKGQPREPQV YTLPPSREEM TKNQVSLTCL VKGFYPSDIA VEWESNGQPE NNYKTTPPVL DSDGSFFLYS KLTVDKSRWQ QGNVFSCSVM HEALHNHYTQ KSLSLSPGK (Light chain) EIVLTQSPGT LSLSPGERAT LSCRASQSVS SSYLAWYQQK PGQAPRLLIY GASSRATGIP DRFSGSGSGT DFTLTISRLE PEDFAVYYCQ QYGSSTWTFG QGTKVEIKRT VAAPSVFIFP PSDEQLKSGT ASVVCLLNNF YPREAKVQWK VDNALQSGNS QESVTEQDSK DSTYSLSSTL TLSKADYEKH KVYACEVTHQ GLSSPVTKSF NRGEC (Disulfide bridge: H22-H96, H146-H202, H222-L215, H228-H'228, H231-H'231, H263-H323, H369-H427, H'22-H'96, H'146-H'202, H'222-L'215, H'263-H'323, H'369-H'427, L23-L89, L135-L195, L'23-L'89, L'135-L'195)

Efficacy:
- Antibacterial, Antitoxin

Diseases:
- Clostridium difficile infection

Targets:
- Clostridioides difficile toxin B

Pathways of the targets:
- Quorum sensing (ko02024)

This drug is Bezlotoxumab (USAN/INN).
KEGG drug D10453
Also called: Bezlotoxumab (genetical recombination) (JAN); Zinplava (TN)

Classification:
- Anatomical Therapeutic Chemical (ATC) classification > J ANTIINFECTIVES FOR SYSTEMIC USE > J06 IMMUNE SERA AND IMMUNOGLOBULINS > J06B IMMUNOGLOBULINS > J06BC Antibacterial monoclonal antibodies > J06BC03 Bezlotoxumab
- USP drug classification > Gastrointestinal Agents > Gastrointestinal Agents, Other > Bezlotoxumab
- Antimicrobials > Antibacterials > Other antibacterials > Monoclonal antibody
- Antimicrobials abbreviations > Antibacterials > Other antibacterials > Monoclonal antibody
- New drug approvals in the USA [br08319.html] > New molecular entities and new therapeutic biological products
- New drug approvals in Europe [br08329.html] > European public assessment reports (EPAR) authorised medicine
- New drug approvals in Japan [br08318.html] > Drugs with new active ingredients
- New drug approvals in the USA, Europe and Japan [br08328.html] > Approval dates by FDA, EMA and PMDA

Comment:
- Prevention of recurrence of Clostridium difficile infection (CDI)
- ATC code: J06BC03
- Product: D10453<US>

Cross-references:
- CAS: 1246264-45-8
- PubChem: 172232546
